Causal activity model. Organism: Homo sapiens.

1. activity of CUBN [direct assay: PMID 14576052]
   is causally upstream of or within cobalamin metabolic process [direct assay: PMID 14576052]

2. cargo receptor activity, enabled by CUBN [direct assay: PMID 14576052]
Other statements:
- CUBN (located in microvillus membrane) [direct assay: PMID 14576052]

Gene products: CUBN

Model: CUBN (HGNC:2548)